Peroxisomal acyl-coenzyme A oxidase 3 (gene ACOX3, UniProt O15254, HMDBP00192, locus 4p15.3); also called BRCACox, Branched-chain acyl-CoA oxidase, Pristanoyl-CoA oxidase

Organism: Homo sapiens
EC: 1.3.3.6
Location: Peroxisome (Potential)
General function: Involved in oxidoreductase activity, acting on the CH-CH group of donors
Specific function: Oxidizes the CoA-esters of 2-methyl-branched fatty acids (By similarity).
Domains: Acyl-CoA_dh_1 (PF00441), Acyl-CoA_dh_M (PF02770), ACOX (PF01756)

Reactions:
Acyl-CoA+Oxygen = trans-2,3-dehydroacyl-CoA+Hydrogen peroxide (experimental data)
reaction R01175 (experimental data)
reaction R01279 (experimental data)
reaction R03777 (experimental data)
reaction R03857 (experimental data)
reaction R03990 (experimental data)
reaction R04751 (experimental data)
reaction R04754 (experimental data)
reaction R07888 (experimental data)
reaction R07892 (experimental data)
reaction R07896 (experimental data)
reaction R07934 (experimental data)
Tetracosapentaenoyl coenzyme A, n-6 + FAD = (2E,6Z,9Z,12Z,15Z,18Z)-Tetracosahexa-2,6,9,12,15,18-enoyl-CoA+FADH (experimental data; R07950)

Pathways:
alpha-Linolenic acid metabolism (map00592); Biosynthesis of unsaturated fatty acids (map01040); fatty acid metabolism; peroxisomal fatty acid beta-oxidation; Peroxisome (map04146); PPAR signaling pathway (map03320)

Associated metabolites:
FAD; Octanoyl-CoA; FADH; Palmityl-CoA; Oxygen; Tetradecanoyl-CoA; Crotonoyl-CoA; Hydrogen peroxide; Lauroyl-CoA; (2E)-Dodecenoyl-CoA; trans-2-Hexenoyl-CoA; (2E)-Hexadecenoyl-CoA; (2E)-Tetradecenoyl-CoA; (2E)-Decenoyl-CoA; (2E)-Octenoyl-CoA; Tetracosahexaenoyl CoA; Decanoyl-CoA (n-C10:0CoA); Heptadecanoyl CoA; Stearoyl-CoA; Eicosanoyl-CoA; Acetyl-CoA; Propionyl-CoA; Butyryl-CoA; Pentanoyl-CoA; Heptanoyl-CoA; Nonanoyl-CoA; Undecanoyl-CoA; Tetracosanoyl-CoA; Glutaconyl-CoA; 3Z-dodecenoyl-CoA; Isobutyryl-CoA; 2-Methylhexanoyl-CoA; Isovaleryl-CoA; Pristanoyl-CoA; 2-Methylbutyryl-CoA; Acrylyl-CoA; trans-Octadec-2-enoyl-CoA; Hexanoyl-CoA; Tridecanoyl-CoA; OPC8-CoA; trans-2-Enoyl-OPC8-CoA; OPC6-CoA; trans-2-Enoyl-OPC6-CoA; OPC4-CoA; trans-2-Enoyl-OPC4-CoA; Trans-2-all-cis-6,9,12,15,18,21-tetracosaheptaenoyl-CoA; Tetracosapentaenoyl coenzyme A, n-6; (2E,6Z,9Z,12Z,15Z,18Z)-Tetracosahexa-2,6,9,12,15,18-enoyl-CoA

Gene Ontology:
Biological process: fatty acid beta-oxidation using acyl-CoA oxidase
Cellular component: mitochondrion; peroxisomal matrix
Component: membrane-bounded organelle; intracellular membrane-bounded organelle; organelle; peroxisome; microbody
Function: acyl-coa dehydrogenase activity; oxidoreductase activity, acting on the ch-ch group of donors, oxygen as acceptor; acyl-coa oxidase activity; adenyl nucleotide binding; purine nucleoside binding; nucleoside binding; catalytic activity; binding; oxidoreductase activity; oxidoreductase activity, acting on the ch-ch group of donors; fad or fadh2 binding
Molecular function: pristanoyl-CoA oxidase activity; flavin adenine dinucleotide binding; acyl-CoA dehydrogenase activity
Process: fatty acid metabolic process; oxidation reduction; fatty acid catabolic process; fatty acid beta-oxidation; monocarboxylic acid metabolic process; carboxylic acid metabolic process; oxoacid metabolic process; metabolic process; organic acid metabolic process; cellular metabolic process

References:
PMID 15489334, PMID 19369195, PMID 9271077